Curated chemical-gene interactions, Comparative Toxicogenomics Database
Organism: Mus musculus

Effects on cell and tissue processes:
- benzyloxycarbonyl-valyl-alanyl-aspartyl-fluoromethane inhibits the reaction [the compound results in increased positive regulation of apoptotic process], in Myoblasts, Cell Line (PMID 22025197)
- the compound analog results in increased positive regulation of apoptotic process, in Myoblasts, Cell Line (PMID 22025197)
- the compound results in increased positive regulation of apoptotic process, in Myoblasts, Cell Line (PMID 22025197)

Compound: phenacid (MeSH C008826)
